Organism: Homo sapiens
Source: DisGeNet, disease

Members (5):
- HIF1A, IRAK1, IRAK4, NOS2, VEGFA

Category: Hypoxia-Ischemia, Brain